Summarized metabolic features which were found only in Anaerolineae and Caldilineae (left side, blue and green arrows, respectively) or in SAR202 genomes (right side, red arrows)
Marine Sponges as Chloroflexi Hot Spots: Genomic Insights and High-Resolution Visualization of an Abundant and Diverse Symbiotic Clade. Kristina Bayer, et al. mSystems. 2018 Nov-Dec;3(6):e00150-18. PMC6306507, F4

Summarized metabolic features which were found only in Anaerolineae and Caldilineae (left side, blue and green arrows, respectively) or in SAR202 genomes (right side, red arrows). The central metabolic pathways (glycolysis, TCA cycle, purine, pyrimidine histidine biosynthesis) located in the middle of the figure are general features found in all genomes. Lines are dashed when pathways or transporter could not be annotated completely (single enzymes of the pathway or single genes from the transporter were missing) or could not be annotated in both genomes of one clade. Gray dashed arrows indicate that those transporters were not identified.

Possible Homo sapiens genes, matched automatically to the figure's text: MTG1, IGKV6D-41, ADRA1D, HMGA2, OMA1
